MNXR120427: reaction in the MetaNetX namespace

Reaction: dTDP-4-acetyl-alpha-D-ravidosamine (MNXM1100627) + CoA (MNXM727276) = acetyl-CoA (MNXM1104266) + dTDP-D-ravidosamine (MNXM5730)
Mass and charge balanced.
EC numbers: 2.3.1

The same reaction in each source database:
- MetaCyc RXN-16841: dTDP-alpha-D-ravidosamine + acetyl-CoA => dTDP-4-acetyl-alpha-D-ravidosamine + coenzyme A
- ModelSEED rxn47759: Acetyl-CoA + dTDP-3-dimethylamino-3,6-dideoxy-alpha-D-galactopyranose = CoA + dTDP-4-acetyl-3-dimethylamino-3,6-dideoxy-alpha-D-galactopyranose
